methanophenazine (oxidized) (cpd15897) in ModelSEED biochemistry

formula C37H50N2O, charge 0, mass 538.0

BiGG mphen

Formed in:
- heterodisulfide [inside] + methanophenazine (reduced) [inside] <=> 2.22045e-16 H+ [inside] + 2.22045e-16 H+ [outside] + CoM [inside] + HTP [inside] + methanophenazine (oxidized) [inside] (rxn10557)
Consumed in:
- 1.8 H+ [inside] + coenzyme ferredoxin 420-2 (reduced) [inside] + methanophenazine (oxidized) [inside] <=> 1.8 H+ [outside] + coenzyme ferredoxin 420-2 (oxidized) [inside] + methanophenazine (reduced) [inside] (rxn10513)
- 1.8 H+ [inside] + H2 [outside] + methanophenazine (oxidized) [inside] <=> 1.8 H+ [outside] + methanophenazine (reduced) [inside] (rxn10517)